Organism: Arabidopsis thaliana
Source: PlantGSEA

Genes (22):
- AT1G33340 (ENTH/ANTH/VHS superfamily protein)
- AT1G56050 (GTP-binding protein-like protein)
- AT2G40400 (DUF399 family protein, putative (DUF399 and DUF3411))
- AT2G44040 (Dihydrodipicolinate reductase, bacterial/plant)
- AT3G09580 (FAD/NAD(P)-binding oxidoreductase family protein)
- AT3G62950 (Thioredoxin superfamily protein)
- AT4G12600 (Ribosomal protein L7Ae/L30e/S12e/Gadd45 family protein)
- BRS1 (alpha/beta-Hydrolases superfamily protein)
- BXL1 (beta-xylosidase 1)
- CLC-A (chloride channel A)
- CP29 (chloroplast RNA-binding protein 29)
- CS26 (cysteine synthase 26)
- DIN10 (Raffinose synthase family protein)
- FLN1 (fructokinase-like 1)
- FLN2 (fructokinase-like protein)
- MES18 (methyl esterase 18)
- PDE340 (P-loop containing nucleoside triphosphate hydrolases superfamily protein)
- PGL5 (6-phosphogluconolactonase 5)
- PTAC15 (plastid transcriptionally active 15)
- RbcX1 (Chaperonin-like RbcX protein)
- RFC3 (replication factor C subunit 3)
- RVE1 (Homeodomain-like superfamily protein)

Gene list: PESARESI_S7-1_PSA1-1_P1-3_LEAVES_UP
Up-Coregulated Genes in stn7-1, psad1-1, and psae1-3 Leaves (Table 3 PubmedID:19706797)
Collection: Literature
